Caption: Model of the intrastriatal network during OGD. The scheme represents the involvement of the NO/cGC/cGMP signaling pathway in the ischemic LTP in the striatum. A D1-like-R-mediated activation of nitric oxide synthase (NOS) in NOS positive interneuron determines nitric oxide (NO) production. NO increases cGMP levels within MSNs of the direct and indirect pathways by activating intracellular sGC. D1-like-R antagonism (SCH23390) or inhibition of NOS (7-Nina or L-Name) prevented i-LTP induction, while a NO donor (SNAP) restores i-LTP of both the A2A- and the SP-expressing MSNs. Ischemic LTP is prevented by inhibiting sGC with ODQ, or inhibiting PKG with Rp-8Br-PET-cGMP, and restored by application of the c-GMP analog 8Br-cGMP in medium spiny neurons.
Paper: Ischemic-LTP in striatal spiny neurons of both direct and indirect pathway requires the activation of D1-like receptors and NO/soluble guanylate cyclase/cGMP transmission. Sara Arcangeli, et al. J Cereb Blood Flow Metab. 2013 Feb;33(2):278-286. PMC3564198, F6
Pathway figure: Model of the intrastriatal network during OGD
